2,3-dihydroxybenzoate degradation

Organisms with evidence: Pseudomonas putida F1, Pseudomonas reinekei, Pseudomonas putida, Paenibacillus sp. JJ-1b, Comamonas testosteroni CNB-1, Pseudomonas fluorescens, Pseudomonas sp. AP3
Source: MetaCyc
The source copy stores no step order; order and directions below are inferred from shared metabolites.

Reaction steps:
1. oxygen + 2,3-dihydroxybenzoate => H+ + 3-carboxy-2-hydroxymuconate semialdehyde (EC 1.13.11.14; 1.13.11.14-RXN)
   enzyme: 2,3-dihydroxybenzoate 3,4-dioxygenase [Pseudomonas putida], encoded by cmtC (Q51976)
   enzyme: 2,3-dihydroxybenzoate 3,4-dioxygenase [Pseudomonas reinekei], encoded by dhbA (I6X9J4)
2. 3-carboxy-2-hydroxymuconate semialdehyde + H+ => (2Z,4E)-2-hydroxy-6-oxohexa-2,4-dienoate + CO2 (EC 4.1.1.-; RXN-15423)
   enzyme: 3-carboxy-2-hydroxymuconate semialdehyde decarboxylase [Pseudomonas reinekei], encoded by dhbB (I6YER9)
3. (2Z,4E)-2-hydroxy-6-oxohexa-2,4-dienoate + H2O + NAD+ => (2Z,4E)-2-hydroxyhexa-2,4-dienedioate + NADH + 2 H+ (EC 1.2.1.85; RXN-8527)
   enzyme: 2-hydroxymuconate 6-semialdehyde dehydrogenase, gene not recorded; inhibited by Zn2+, Hg2+, Cu2+, p-chloromercuribenzoate, N-ethylmaleimide, iodoacetate
   enzyme: 2-hydroxymuconate semialdehyde dehydrogenase [Pseudomonas putida], encoded by xylG (P23105)
   enzyme: 2-hydroxymuconate-6-semialdehyde dehydrogenase [Paenibacillus sp. JJ-1b], encoded by praB (C4TP02)
4. (2Z,4E)-2-hydroxyhexa-2,4-dienedioate <=> (3E)-2-oxohex-3-enedioate (EC 5.3.2.6; RXN-8529)
   enzyme: 4-oxalocrotonate tautomerase [Paenibacillus sp. JJ-1b], encoded by praC (C4TP07)
   enzyme: 2-hydroxymuconate tautomerase [Comamonas testosteroni], encoded by cnbG (Q38M36)
   enzyme: 2-hydroxymuconate tautomerase [Pseudomonas putida], encoded by xylH (Q01468)
   enzyme: 4-oxalocrotonate tautomerase, gene not recorded (protein 4-oxalocrotonate tautomerase subunit); inhibited by tiron, 2-oxopent-4-enoate, p-chloromercuribenzoate, iodoacetate, 2-oxovalerate, Zn2+, Mg2+, oxaloacetate, Ca2+, Mn2+, K+
5. (3E)-2-oxohex-3-enedioate + H+ => (2Z)-2-hydroxypenta-2,4-dienoate + CO2 (EC 4.1.1.77; 4.1.1.77-RXN)
   enzyme: 2-oxo-3-hexenedioate decarboxylase [Comamonas testosteroni], encoded by cnbF (Q38M37)
   enzyme: 2-oxo-3-hexenedioate decarboxylase [Pseudomonas putida], encoded by xylI (P49155)
   enzyme: 2-oxo-3-hexenedioate decarboxylase, gene not recorded; cofactors: Mg2+; inhibited by Fe2+, Mn2+, tiron, N-ethylmaleimide, iodoacetate, ferricyanide, p-chloromercuribenzoate, Co2+
   enzyme: 2-oxo-3-hexenedioate decarboxylase [Paenibacillus sp. JJ-1b], encoded by praD (C4TP06)
   enzyme: 2-oxo-3-hexenedioate decarboxylase [Pseudomonas fluorescens], encoded by nbaG (Q83V28)
   enzyme: 2-oxo-3-hexenedioate decarboxylase [Pseudomonas sp. AP3], encoded by amnE (Q9KWS3); cofactors: Mg2+, Mn2+; inhibited by Ag+, Fe2+, Fe3+, Cu2+

Genes (13): cmtC, dhbA, dhbB, xylG, praB, praC, cnbG, xylH, cnbF, xylI, praD, nbaG, amnE

Identifier: PWY-7480
Pathway class: Aromatic Compound Degradation
Expected taxonomic range: Pseudomonadota
Key reactions: 2-hydroxy-3-carboxy-muconic semialdehyde decarboxylase; 2,3-dihydroxybenzoate 3,4-dioxygenase
